Organism: Salmonella agona (strain SL483)

Sub-pathway: (R)-lactate from methylglyoxal
Step 2 of 2: Hydroxyacylglutathione hydrolase, gene gloB (SeAg_B0305), UniProt B5F8X0, EC 3.1.2.6
  an S-(2-hydroxyacyl)glutathione + H2O = a 2-hydroxy carboxylate + glutathione + H(+) [RHEA:21864]
  Cofactors: Zn(2+)
  Function: Thiolesterase that catalyzes the hydrolysis of S-D-lactoyl-glutathione to form glutathione and D-lactic acid.
  Evidence for the pathway: by sequence model

Pathway: methylglyoxal degradation (secondary metabolite metabolism) in Salmonella agona (strain SL483).
